# F7
Organism: Homo sapiens
Protein name: Coagulation factor VII

Ligands in cell-cell communication lists:
- F10 (Coagulation factor X): listed by NicheNet v2
- F9 (Coagulation factor IX): listed by NicheNet v2
- PROC (Vitamin K-dependent protein C): listed by NicheNet v2